enabled by CSM3 Scer
GO-CAM causal activity model. Organism: Saccharomyces cerevisiae S288C.

Activities:
1. activity of CSM3 [PMID 16418273]
   is causally upstream of or within replication fork arrest [PMID 16418273]

Gene products: CSM3